Curated lipid reactions of one Homo sapiens enzyme (SwissLipids):

1. 1,2-diacyl-sn-glycero-3-phosphocholine => 1,2-diacyl-sn-glycero-3-phosphocholine (RHEA:38572)
2. 1,2-diacyl-sn-glycero-3-phosphoethanolamine => 1,2-diacyl-sn-glycero-3-phosphoethanolamine (RHEA:38896)
3. a 1,2-diacyl-sn-glycerol => a 1,2-diacyl-sn-glycerol (RHEA:39724)
4. a 1,2-diacyl-sn-glycero-3-phosphate => a 1,2-diacyl-sn-glycero-3-phosphate (RHEA:36436)
5. sphingomyelin => sphingomyelin (RHEA:39728)
6. 1,2-diacyl-sn-glycero-3-phospho-(1'-sn-glycerol) => 1,2-diacyl-sn-glycero-3-phospho-(1'-sn-glycerol) (RHEA:39744)

Together, these records describe PLTP (Phospholipid transfer protein, P55058), Homo sapiens.